A compound

Properties:
* Formula: C17H24O3
* Exact mass: 276.1725
* Mol weight: 276.37

Classification:
* Lipids > PK  Polyketides > PK15 Phenolic lipids > PK1502 Alkyl catechols and derivatives
* Phytochemical compounds > Shikimate / acetate-malonate pathway derived compounds > Others > Zingiber derived compounds

This compound is [6]-Shogaol.
KEGG compound C10494
Also called: Shogaol

Cross-references:
* CAS: 555-66-8
* PubChem: 12677
* ChEBI: 10138
* KNApSAcK: C00002774 C00031419
* NIKKAJI: J6.474B
